Type: complex
Organism: Homo sapiens

Curated causal relations that act on it:
- EP300 (Histone acetyltransferase p300) is a component of [this complex].
  Evidence (PMID 26194464; Homo sapiens): Thus, pSmad2L (Ser255) forms complex with p300 and STAT3 to bind to the proximal promoter of the Rorc and Il17a genes.
- SMAD2 (SMAD family member 2) is a component of [this complex].
  Evidence (PMID 26194464; Homo sapiens): Thus, pSmad2L (Ser255) forms complex with p300 and STAT3 to bind to the proximal promoter of the Rorc and Il17a genes.
- STAT3 (Signal transducer and activator of transcription 3) is a component of [this complex].
  Evidence (PMID 26194464; Homo sapiens): Thus, pSmad2L (Ser255) forms complex with p300 and STAT3 to bind to the proximal promoter of the Rorc and Il17a genes.

Regulated entity: SMAD2/STAT3/EP300
Identifier: SIGNOR-C203
Members: STAT3, EP300, SMAD2